Organism: Alcanivorax borkumensis (strain ATCC 700651 / DSM 11573 / NCIMB 13689 / SK2)

Sub-pathway: 7,8-dihydroneopterin triphosphate from GTP
Step 1 of 1: GTP cyclohydrolase FolE2, gene folE2 (ABO_2144), UniProt Q0VMK6, EC 3.5.4.16
  GTP + H2O = 7,8-dihydroneopterin 3'-triphosphate + formate + H(+) [RHEA:17473]
  Function: Converts GTP to 7,8-dihydroneopterin triphosphate.
  Evidence for the pathway: by sequence model

Pathway: 7,8-dihydroneopterin triphosphate biosynthesis (cofactor biosynthesis) in Alcanivorax borkumensis (strain ATCC 700651 / DSM 11573 / NCIMB 13689 / SK2).
